Pathway: fatty acid biosynthesis
Organism: Escherichia coli O157:H7

Class: Lipid metabolism

Member: Biotin carboxyl carrier protein of acetyl-CoA carboxylase, gene accB (Z4615), UniProt P0ABE0
  Function: This protein is a component of the acetyl coenzyme A carboxylase complex; first, biotin carboxylase catalyzes the carboxylation of the carrier protein and then the transcarboxylase transfers the carboxyl group to form malonyl-CoA.
Member: Acyl carrier protein, gene acpP (Z1733), UniProt P0A6B0
  Location: Cytoplasm
  Function: Carrier of the growing fatty acid chain in fatty acid biosynthesis.
  Evidence for the pathway: by sequence model
Member: 3-hydroxydecanoyl-[acyl-carrier-protein] dehydratase, gene fabA (Z1304), UniProt P0A6Q4, EC 4.2.1.59, 5.3.3.14
  a (3R)-hydroxyacyl-[ACP] = a (2E)-enoyl-[ACP] + H2O [RHEA:13097]
  (3R)-hydroxydecanoyl-[ACP] = (2E)-decenoyl-[ACP] + H2O [RHEA:41860]
  (2E)-decenoyl-[ACP] = (3Z)-decenoyl-[ACP] [RHEA:23568]
  Location: Cytoplasm
  Evidence for the pathway: by sequence model
Member: Malonyl CoA-acyl carrier protein transacylase, gene fabD (Z1731), UniProt Q8X8I7, EC 2.3.1.39
  holo-[ACP] + malonyl-CoA = malonyl-[ACP] + CoA [RHEA:41792]
Member: 3-oxoacyl-[acyl-carrier-protein] synthase 2, gene fabF (Z1734), UniProt P0AAI7, EC 2.3.1.179
  a fatty acyl-[ACP] + malonyl-[ACP] + H(+) = a 3-oxoacyl-[ACP] + holo-[ACP] + CO2 [RHEA:22836]
  (9Z)-hexadecenoyl-[ACP] + malonyl-[ACP] + H(+) = 3-oxo-(11Z)-octadecenoyl-[ACP] + holo-[ACP] + CO2 [RHEA:55040]
  Function: Involved in the type II fatty acid elongation cycle. Catalyzes the elongation of a wide range of acyl-ACP by the addition of two carbons from malonyl-ACP to an acyl acceptor. Can efficiently catalyze the conversion of palmitoleoyl-ACP (cis-hexadec-9-enoyl-ACP) to cis-vaccenoyl-ACP (cis-octadec-11-enoyl-ACP), an essential step in the thermal regulation of fatty acid composition.
  Evidence for the pathway: by similarity
Member: Beta-ketoacyl-[acyl-carrier-protein] synthase III, gene fabH (Z1730), UniProt P0A6R2, EC 2.3.1.180
  malonyl-[ACP] + acetyl-CoA + H(+) = 3-oxobutanoyl-[ACP] + CO2 + CoA [RHEA:12080]
  Location: Cytoplasm
  Evidence for the pathway: by sequence model
Member: Enoyl-[acyl-carrier-protein] reductase [NADH] FabI, gene fabI (Z2512), UniProt P0AEK5, EC 1.3.1.9
  a 2,3-saturated acyl-[ACP] + NAD(+) = a (2E)-enoyl-[ACP] + NADH + H(+) [RHEA:10240]
Member: Probable acyltransferase FabY, gene fabY (Z5427), UniProt P0ADQ4, EC 2.3.1.-
  Function: Supports initiation of fatty acid biosynthesis in the absence of FabH.
  Evidence for the pathway: by similarity
